Pathway figure: Schematic diagram illustrating the molecular mechanisms for ATP release and hydrolysis, and ATP-induced Ca2+signalling in MSC
Paper: ATP-induced Ca2+-signalling mechanisms in the regulation of mesenchymal stem cell migration. Lin-Hua Jiang, et al. Cell Mol Life Sci. 2017;74(20):3697-3710. PMC5597679, F1

Caption: Schematic diagram illustrating the molecular mechanisms for ATP release and hydrolysis, and ATP-induced Ca2+signalling in MSC. MSC release ATP constitutively through connexin (Cx) hemi-channels and in response to mechanical stimuli via vesicular exocytosis. Extracellular ATP are hydrolyzed to ADP and AMP by ecto-nucleoside triphosphate diphosphohydrolases (E-NTPDases) and ecto-nucleotide pyrophosphatase/phosphodiesterase (E-NPP) and further to adenosine (Ade) by ecto-5′-nucelotidase (E-NT). Once outside the cell, ATP acts as an autocrine or paracrine signalling molecule by elevating the cytosolic Ca2+ concentrations ([Ca2+]c) through three molecular mechanisms. ATP can induce activation of the P2X7 receptor ion channel allowing extracellular Ca2+ influx. Alternatively, ATP can activate the P2Y1, P2Y2 and/or P2Y11 receptor, leading to sequential activation of Gα,q/11, phospholipase C (PLC), conversion of membrane lipid phosphatidylinositol 4,5-bisphosphate (PIP2) to inositol triphosphate (IP3) and diacylglycerol (DAG), activation of the receptor for IP3 (IP3R) and Ca2+ release from the endoplasmic reticulum (ER). Depletion of the ER Ca2+, upon activation of the Gα,q/11-PLC-IP3R signalling pathway or blockage of the sarco/endoplasmic reticulum Ca2+-ATPase (SERCA) induces extracellular Ca2+ entry via the store-operated Ca2+ (SOC) or Ca2+ release activated Ca2+ (CRAC) channel. Stim1 acts as the ER Ca2+ sensor via the EF-hand motifs located in the ER lumen (denoted by yellow strip) to monitor the ER Ca2+ level. Reduction in the ER Ca2+ level induces conformal changes in Stim1, leading to its translocation to and trapping at the ER-plasma membrane junction, where it interacts with the Orai1 protein to open the Ca2+-permeating channel. Further details and references are described in the text. The structural features of the P2X7 receptor, Orai1 channel and P2Y receptor are illustrated on the right
